Increase, Oxidative Stress leads to Increase, Endothelial Dysfunction
Key event relationship 2776, AOP-Wiki
Upstream event: Increase, Oxidative Stress
Downstream event: Increase, Endothelial Dysfunction

Taxa (evidence): human (low), mouse (moderate), rat (high), pigs (low)
Life stages: Adult (moderate), Not Otherwise Specified (low)
Sex: Male (high), Female (low), Unspecific (low)

Part of:
- Activation of reactive oxygen species leading the atherosclerosis (AOP 462)
- Deposition of energy leads to abnormal vascular remodeling (AOP 470)

Description:
Oxidative stress describes the imbalances in reactive oxygen and reactive nitrogen species (RONS) radical formation as well as antioxidants and reactive oxygen species (ROS) scavengers (Beckhauser et al., 2016; Elahi et al., 2009; Ray et al., 2012). Oxidative stress can lead to endothelial dysfunction. Within the cardiovascular system, every vessel is lined with a single layer of endothelial cells (Augustin et al., 1994; Fishman, 1982). This endothelial layer plays a crucial role in the regulation of vascular homeostasis through controlling various factors such as vascular permeability, vasomotion, and immune response (Baran et al., 2021; Bonetti et al., 2003; Hughson et al., 2018; Slezak et al., 2017; Sylvester et al., 2018). Of the vascular wall components, the endothelium is also the most vulnerable to damage from ROS (Soloviev & Kizub, 2018). Endothelial cells normally exist in a quiescent state characterized by high nitric oxide (NO) bioavailability (Carmeliet & Jain, 2011); however, cells can become activated as part of a normal host-defence response following tissue injury or oxidative stress (Deanfield et al., 2007; Krüger-Genge et al., 2019). Sustained activation leads to the pathological state of endothelial dysfunction, which is defined by decreased NO bioavailability, increased vessel permeability, altered vasomotion, and a pro-thrombotic and inflammatory environment (Baran et al., 2021; Bonetti et al., 2003; Deanfield et al., 2007; Schiffrin, 2008). Shifting redox balance towards oxidation is known to indirectly lead to endothelial dysfunction through various mechanisms (Hughson et al., 2018; Ramadan et al., 2020; Soloviev & Kizub, 2018). There are several ways through which imbalanced ROS can affect endothelium function, including decreasing NO bioavailability through direct scavenging, which forms the RNS peroxynitrite (ONOO-) (Hatoum et al., 2006; Li et al., 2002; Schiffrin, 2008; Soloviev & Kizub, 2018; Venkatesulu et al., 2018), as well as impeding NO production and diffusion (Hatoum et al., 2006; Li et al., 2002; Schiffrin, 2008; Soloviev & Kizub, 2018; Venkatesulu et al., 2018; Schiffrin, 2008; Soloviev & Kizub, 2018). Additionally, elevated ROS contribute to introducing a pro-inflammatory and pro-thrombotic milieu characteristic of dysfunction (Hughson et al., 2018; Schiffrin, 2008; Slezak et al., 2017; Tapio, 2016; Venkatesulu et al., 2018). It is also linked to decreased vasomotion (Schiffrin, 2008; Soloviev & Kizub, 2018; Venkatesulu et al., 2018) and finally the onset of endothelial cell apoptosis and premature senescence (Borghini et al., 2013; Hughson et al., 2018; Tapio, 2016; Wang et al., 2016).

Evidence collection:
The strategy for collating the evidence on radiation stressors to support the relationship is described in Kozbenko et al 2022. Briefly, a scoping review methodology was used to prioritize studies based on a population, exposure, outcome, endpoint statement.

Weight of evidence:
Overall weight of evidence: Moderate

Biological plausibility:
Mechanisms for oxidative stress leading to endothelial dysfunction are outlined in various reviews on the topic (Hughson et al., 2018; Nagane et al., 2021; Slezak et al., 2017; Soloviev & Kizub, 2018; Venkatesulu et al., 2018; Wang et al., 2016).
It is broadly accepted that elevated ROS can indirectly lead to endothelial dysfunction by causing an imbalance of NO, specifically the decrease in NO bioavailability, with biologically plausible mechanisms described. Firstly, ROS can react with NO directly; if quenching outpaces NO production, it will cause reduced NO bioavailability underlying endothelial dysfunction (Hatoum et al., 2006; Li et al., 2002; Soloviev & Kizub, 2018). In particular, the superoxide anion (O2•–) reacts with NO to form peroxynitrite, both reducing available NO and further accelerating NO degradation (Li et al., 2002; Soloviev & Kizub, 2018). In addition, superoxide and peroxynitrite can uncouple eNOS, which produces more ROS instead of NO (Soloviev & Kizub, 2018). Peroxynitrite can cause cellular senescence as a part of endothelial dysfunction (Nagane et al., 2021). eNOS downregulation and subsequent drop in NO levels are caused in part by increased endothelin-1 (ET-1), a vasoconstrictor with enhanced secretion during an oxidative stress state (Marasciulo, Montagnani & Potenza, 2006; Ramadan et al., 2020). ROS is also involved in perturbing NO diffusion from the endothelial cells (Soloviev & Kizub, 2018). Overall, the decreased NO bioavailability causes reduced vasodilation and endothelial dysfunction (Soloviev & Kizub, 2018).
Oxidative stress is also established to affect endothelial function through inhibition of endothelium-dependent vasodilation (Soloviev & Kizub, 2018; Venkatesulu et al., 2018). ROS in both endothelial cells and surrounding vascular smooth muscle cells (VSMCs) act as second messengers to many cellular pathways that mediate VSMC contractility and endothelial permeability and function, causing disruption to these endothelial functions (Hughson et al., 2018; Li et al., 2002; Ramadan et al., 2020; Soloviev & Kizub, 2018; Ungvari et al., 2013; Venkatesulu et al., 2018). Specifically, impaired endothelium-dependent vasomotion following radiation (Venkatesulu et al., 2018) was suggested to be due to the loss of prostaglandin F2α (PGF2α) inhibition and therefore, vasoconstriction (Li et al., 2002).
Oxidative stress is also involved in inducing the pro-thrombotic and inflammatory environment of endothelial dysfunction. In the case of radiation-induced endothelial injury, radiation type, fraction size used, and endothelial cell model used all influence the resulting downstream endpoints (Venkatesulu et al., 2018). Possible changes to the endothelial milieu include alterations of cell adhesion molecule levels, creation of pro-thrombotic environment, endothelial cell apoptosis and inflammation (Hughson et al., 2018; Nagane et al., 2021; Slezak et al., 2017; Tapio, 2016; Venkatesulu et al., 2018). When induced by oxidative stress, nuclear factor kappa B (NF-кB) can target genes involved with the upregulation of prothrombotic markers associated with endothelial dysfunction (Slezak et al., 2017). Free radicals produced by macrophages also stimulate TGF-β, accelerating the creation of a profibrotic milieu (Venkatesulu et al., 2018). ROS can also oxidize low-density lipoproteins (LDL) resulting in structural complications, as oxidized LDL accumulates in blood circulation due to decreased cell uptake (Nagane et al., 2021; Slezak et al., 2017). Furthermore, endothelial cells can undergo morphological changes following oxidative injury; cells become enlarged and form fibrin networks, showing increased levels of activated platelets and leukocytes with membrane protrusions and pseudopodial extensions, which are all indicative of an inflammatory and pro-thrombotic state (Li et al., 2002).
Furthermore, ROS can induce premature endothelial cell senescence, which in turn contributes to overall endothelial dysfunction (Hughson et al., 2018; Nagane et al., 2021; Tapio, 2016). In contrast to replicative senescence attributed to telomere dysfunction, oxidative stress is one of several injuries causing stress-induced premature senescence (Nagane et al., 2021). This is thought to occur through oxidative stress causing the induction of the p53/p21 pathway that regulates cell senescence (Borghini et al., 2013; Wang et al., 2016). Once senescent, the endothelial cells contribute to dysfunction in multiple ways. Firstly, senescence can stimulate a pro-inflammatory response and trigger apoptosis through decreased cell repair (Nagane et al., 2021; Ramadan et al., 2020). Additionally, senescent cells themselves are sources of ROS, furthering both genomic instability (causing additional senescence in neighbouring cells) and endothelial dysfunction itself (Tapio, 2016; Wang et al., 2016). Senescent cells also lack proper endothelial cell function, contributing to changing the environment to a dysfunctional one (Hughson et al., 2018; Tapio, 2016). This lack of function includes a decrease in NO production, increased monocyte adhesion, and loss of cell barrier integrity paired with increased levels of ET-1 (Hughson et al., 2018; Nagane et al., 2021; Tapio, 2016).
Finally, oxidative stress has been shown to lead to mitochondrial dysfunction and dysregulation, which is thought to play an important role in the development of endothelial dysfunction (Borghini et al., 2013; Hughson et al., 2018; Nagane et al., 2021; Slezak et al., 2017).

Empirical evidence:
Empirical evidence provides a moderate level of support to this KER. Examples of this evidence are summarized here and further in attached tables. The evidence to support the relationship between oxidative stress leading to endothelial dysfunction was gathered from studies using in vitro and in vivo rat and mice models (Delp et al., 2016; Hatoum et al., 2006; Shen et al., 2018; Soucy et al., 2007; Soucy et al., 2010; Soucy et al., 2011; Ungvari et al., 2013), in vivo pig models (Li et al., 2002) and human in vitro cells (Ramadan et al., 2020). Various stressors were applied, including X-rays, hindlimb unloading (HU), heavy ions (56Fe ions), beta-rays (32P), and gamma rays with a dose range of 0.1 to 22.5 Gy. To determine the effect of oxidative stress on endothelial dysfunction, various assays and endpoints were measured including: senescence-associated β-galactosidase (​SA β-gal), ​insulin-like growth factor-binding protein-7 (IGFBP-7) and growth differentiation factor 15 (GDF-15) as senescence markers, caspase 3/7 activity as an apoptosis marker, endothelin-1 levels for the ratio of apoptotic to normal cells, 4-hydroxynonenal (4-HNE) and 3-nitrotyrosine (3-NT) as aortic oxidative damage markers, superoxide production, vascular tension, and ROS detection via xanthine oxidase (XO) activity, and fluorescent dyes, such as dihydroethidium fluorescence.
Dose Concordance
Dose concordance between the two key events is supported by numerous studies. Hatoum et al. (2006) explored the effect of 3 to 9 cumulative X-ray doses of 0.25 Gy on murine intestinal arterioles. The study found that at the dose when superoxide and hydrogen peroxide generation increased, vasodilation in response to acetylcholine (ACh) decreased (Hatoum et al., 2006). Another study using various doses on cerebral microvascular endothelial cells found a significant change in cellular peroxide and mitochondrial oxidative stress following a 4 Gy X-ray dose, concordant with SA β-gal showing the first large increase at 4 Gy (Ungvari et al., 2013).
Ramadan et al. (2020) used X-ray irradiation in multiple types of human endothelial cells to show that ROS production is significantly higher in both the 0.1 Gy and 5 Gy compared to the control. These changes were correlated to endothelial dysfunction; SA β-gal activity and endothelial apoptosis showed a response of greater magnitude following the 5 Gy dose compared to 0.1 Gy (Ramadan et al., 2020).
Exposure of mice to 18 Gy X-rays led to a ~1.8-fold and ~2.2-fold decrease in 4-HNE and 3-NT in aorta respectively, both being markers of aortic oxidative damage. Simultaneously, the 18 Gy dose caused a ~5-fold increase in aortic apoptosis, a marker of endothelial dysfunction (Shen et al., 2018). Two studies (Soucy et al., 2007; Soucy et al., 2010) showed that varying doses (0.5 and 5 Gy) of gamma radiation led to significant increases in ROS levels in rat aorta. Subsequently, endothelial function was affected with a 0.5 Gy dose resulting in a ~30% decrease in ACh-induced vasodilation response (Soucy et al., 2007), and a 5 Gy dose leading to a ~13-15% decrease in ACh-induced vasodilation (Soucy et al., 2010).
Iron ion irradiation resulted in oxidative stress and endothelial dysfunction, both occurring after 1 Gy (Soucy et al., 2011). Similarly, Delp et al. (2016) showed total body 56Fe irradiation at 1 Gy led to a ~2-fold increase in XO activity and a ~10% decrease in ACh response in mice (Delp et al., 2016). Delp et al. (2016) also explored the effects of HU on mice and found no significant changes to XO activity or ACh response following 2-week HU, while HU in combination with 1 Gy 56Fe radiation led to a ~2.2-fold increase in XO activity and the same ~10% decrease in ACh response. Li et al. (2002) showed ~3.5-fold increase in superoxide anion production and a ~25-80% decrease in vasoconstriction and vasodilation response to various vasomotive substances following 20 Gy 32P radiation in pig coronary arteries.
Time Concordance
There is some evidence of time concordance between oxidative stress and endothelial dysfunction. Ramadan et al. (2020) used human endothelial cells and showed ROS production first increased 45 minutes after 5 Gy X-ray exposure before returning to baseline levels after 2 hours. Apoptosis markers Annexin V and Caspase 3/7 were first increased after 4 hours. Cellular senescence evaluated with the SA-β-gal activity was first measured only after 7 days (Ramadan et al., 2020). ROS production and dilation response to ACh after irradiation were measured at various times as cumulative doses were given, which showed increased ROS and decreased dilation of rat intestinal microvessels both after 5 days of cumulative 0.25 Gy X-ray doses (Hatoum et al., 2006). Work using 4-HNE and 3-NT as biomarkers of oxidative stress in mice aorta following 18 Gy 6 MV X-ray at 3, 7, 14, 28, and 84 days after irradiation showed both markers to be significantly elevated starting after 3 days. Exposure also led to significantly increased apoptosis, indicating endothelial dysfunction after 3 days (Shen et al., 2018).
Incidence Concordance
There is moderate support in current literature for an incidence concordance relationship between oxidative stress and endothelial dysfunction. Three out of the 9 primary research studies used to support this AOP demonstrated an average change to endpoints of oxidative stress that was greater or equal to that of endothelial dysfunction (Soucy et al., 2011; Soucy et al., 2010; Soucy et al., 2007).
Essentiality
Essentiality in the relationship was demonstrated in multiple studies. Studies by Soucy et al. (2007, 2010, 2011) explored the relationship between radiation exposure, ROS levels and endothelial function, all focusing on the role of XO. Soucy et al. (2007) incubated aortic rings from irradiated rats in the XO inhibitor oxypurinol (Oxp) and saw this treatment results in recovery of ACh vasodilation response. Soucy et al. (2010) showed that administration of allopurinol (a superoxide scavenger) following irradiation led to significantly decreased ROS levels. Additionally, the latter two studies showed that XO inhibition by dietary administration of Oxp significantly decreased XO activity and ROS levels while simultaneously recovering ACh response (Soucy et al., 2010, 2011). Similar results were observed when treatment with manganese tetrakis (4-benzoic acid) porphyrin chloride (MnTBAP), a SOD mimetic, returned peroxide and superoxide levels and significantly improved ACh response irradiated rats (Hatoum et al., 2006). Dietary treatment with Tempol, a water-soluble SOD-mimetic likewise increased vasomotion and decreased superoxide levels (Hatoum et al., 2006).
Human bone marrow mesenchymal stem cells (hBMSCs) have also been studied for their ability to prevent radiation-induced aortic injury. Both high and low doses of hBMSCs were shown to increase catalase and HO-1 antioxidant activity, and decrease levels of the aortic oxidative damage markers 4-HNE and 3-NT. Subsequently, this treatment also significantly decreased levels of apoptosis in the aorta (Shen et al., 2018). Finally, blocking Connexin43 hemichannels using TAT-Gap19 peptide also significantly reduced oxidative stress and resultant cell senescence and death, suggesting the role of intracellular communication in mediating radiation response (Ramadan et al., 2020).
Studies have also shown that transgenic mice overexpressing superoxide dismutase (SOD) have a twofold reduction in aortic lesions following X-ray exposure compared to control (Hughson et al., 2018). Overexpression of SOD also mitigates atherosclerotic plaque formation, further outlining the relationship between oxidative stress and the pathological environment of endothelial dysfunction (Tapio, 2016).

Uncertainties and inconsistencies:
Work by Ramadan et al. (2020) explored the use of TAT-Gap19 to block endothelial intracellular communication in order to modulate radiation response of intercellular connexin proteins. Overall, TAT-Gap19 was shown to reduce ROS production and subsequent senescence (SA β-gal activity) and apoptosis (Annexin V and Caspase 3/7) markers. However, treatment with TAT-Gap19 led to an increase in SA β-gal in non-irradiated control at the 9-day point. Additionally, the 0.1 Gy irradiated group showed persistent SA β-gal activity at all time points studied, while the 5 Gy group demonstrated an unexpected decrease before day 14

Known modulating factors:
Modulating factor | Details | Effects on the KER | References
Drug | MnTBAP (a superoxide dismutase mimetic) | Treatment with MnTBAP after irradiation was able to reduce superoxide and peroxide levels and restore vasodilation ability | (Hatoum et al., 2006)
Drug | Tempol (a superoxide dismutase mimetic) | Treatment with tempol after irradiation was able to restore vasodilation ability | (Hatoum et al., 2006)
Drug | TAT-Gap19 (inhibitor of connexin 43 which is associated with atherogenesis and endothelial stiffness) | Treatment with TAT-Gap19 led to a decrease in ROS and SA β-gal levels after irradiation | (Ramadan et al., 2020)
Drug | hBMSCs (protect against vascular damage through antioxidant properties) | Treatment with hBMSCs after irradiation caused increased catalase and HO-1, as well as decreased oxidative damage and apoptosis | (Shen et al., 2018)
Drug | Oxp (can inhibit XO, a source of ROS) | Treatment with Oxp showed decreased XO activity and ROS production along with increased vasodilation after irradiation | (Soucy et al., 2007; Soucy et al., 2010; Soucy et al., 2011)

Quantitative understanding:
The following are a few examples of quantitative understanding of the relationship. All data that is represented is statistically significant unless otherwise indicated.

Response-response relationship:
Dose/incidence concordance
Reference | Experiment Description | Result
Soucy et al. 2007 | In vivo. Sprague-Dawley rats were whole-body irradiated with 137Cs gamma radiation at 50, 160 and 500 cGy. XO is a primary source of cardiac ROS and was used as a measure of oxidative stress. Vasodilation response to ACh was used to evaluate endothelial function. | At 500 cGy, XO activity was 2-fold elevated compared to control, and there was also an increase in XO quantity. Simultaneously, endothelial dysfunction was observed as a ~30 percentage point decrease in vasodilation response to ACh.
Soucy et al. 2010 | In vivo. In Sprague-Dawley rats were whole-body irradiated with 137Cs gamma radiation at 5 Gy. ROS were measured using dihydroethidium fluorescence. Aortic relaxation response to ACh was also measured. | After 5 Gy, ROS increased 1.7-fold and relaxation decreased 0.7-fold.
Soucy et al. 2011 | In vivo. Wistar rats were exposed to 0.5 and 1 Gy doses of 56Fe-ion radiation. ROS production rates were evaluated using dihydroethidium fluorescence. ACh-induced vasodilation responses were measured. | 56Fe-ion irradiation at 1 Gy produced a 1.8-fold increase in ROS levels. At 10-5 M ACh, aorta without irradiation relaxed by 87%, while aorta with 1 Gy irradiation had significantly lower relaxation of 76%.
Li et al. 2002 | In vivo. Surgically exposed coronary arteries of yucatan pigs were irradiated with 20 Gy 32P β-irradiation. Oxidative stress was evaluated through superoxide production. Endothelial function was evaluated through endothelial-dependent vasomotor response and morphological changes. | Superoxide production increased 3.5-fold between the control and 20 Gy irradiated groups. Vasodilation response to KCl dropped over 50% in the irradiated group. Morphological changes were also observed, with irradiated arteries seeing enlarged endothelial cells, formation of fibrin networks, activated platelets, leukocytes exhibiting membrane protrusions and pseudopodial extensions all indicative of an inflammatory and pro-thrombotic state of endothelial dysfunction.
Shen et al. 2018 | In vivo. Male mice were irradiated with 18 Gy X-rays, oxidative stress was measured with 4-HNE and 3-NE oxidative damage markers, and endothelial dysfunction was determined through apoptosis. | 4-HNE showed a maximum increase of ~1.8-fold and 3-NT showed a maximum increase of ~2.3-fold. Apoptosis levels peaked at a ~5-fold increase above control levels.
Ramadan et al. 2020 | In vitro. Telomerase-immortalized human Coronary Artery and Microvascular Endothelial cells (TICAE) and Telomerase Immortalized human Microvascular Endothelial cells (TIME) were exposed to X-rays (0.1 and 5 Gy). ROS production was measured using CM-H2DCFDA combined with Incucyte live cell imaging. Endothelial dysfunction was evaluated through: Endothelial apoptosis Annexin V and Caspase 3/7 marker levels Dextran fluorescein dye uptake level by necrotic cells Cell senescence SA β-gal activity IGFBP-7 and GDF-15 senescence marker levels Endothelin-1 levels | ROS production was increased in TIME cells after 0.1 and 5 Gy dose. In both coronary and endothelial cells, apoptosis mainly occurred after 5 Gy radiation. With coronary cells demonstrating an increase in Annexin V and Caspase 3/7 markers and endothelial cells showing elevated Annexin V and membrane leakage. SA β-gal activity significantly increased for both 0.1 and 5 Gy doses. IGFBP-7 and GDF-15 levels were also elevated in both cell types; GDF-15 increasing at both 0.1 and 5 Gy doses, while IGFBP-7 only showed significant elevation at the 5 Gy dose. With the 0.1 Gy dose, there was a significant increase in SA β-gal activity of ~3-fold, while at 5 Gy the activity increased ~5-fold. Endothelin-1 was significantly elevated following 5 Gy irradiation in both cell types.
Ungvari et al. 2013 | In vitro. Cerebral microvascular endothelial cells (CMVECs) from F344×BN rats were harvested and cultured. Following culture, cells were irradiated with 137Cs gamma radiation at doses between 2-8 Gy. Oxidative stress was evaluated through cellular peroxide and superoxide production. Endothelial dysfunction was evaluated through cell senescence via SA-β-gal presence, and apoptosis via caspase 3/7 maker and ratio of apoptotic:viable cells. | Oxidative stress increased in a dose-dependent manner following irradiation. Change of ROS became significant after 4 Gy at a ~1.5-fold increase and reached ~3-fold increase at the highest studied dose of 8 Gy. Mitochondrial oxidative stress also became significant after 4 Gy and increased linearly for a peak of a ~1.5-fold increase at 8 Gy. Endothelial cell senescence and apoptosis were similarly found to increase in a dose dependent manner. With ~30% of cells being SA-β-gal positive after 8 Gy irradiation, signalling premature senescence. Ratio of dead cells peaked at 10% and Caspase 3/7 peaking at a ~5.5-fold change following 18h post irradiation.
Hatoum et al. 2006 | In vivo. Effect of cumulative radiation doses on rat gut microvessels was studied. Rats were exposed to 1 to 9 fractions of 250 cGy for a total dose of up to 2250 cGy. Following exposure, the animals were euthanized, and submucosal vessels isolated. Oxidative stress was measured through superoxide and peroxide levels. Endothelial function was assessed through ACh vasodilation response and NO bioavailability via DAF-FM fluorescence. | After the final cumulative dose of 2250 cGy, superoxide was ~1.6-fold elevated and peroxides were ~1.7-fold elevated compared to non-irradiated controls. ROS levels increased sharply after the second dose, immediately preceding drop in ACh vasodilation response. Max dilation dropped from 87% to 3% between pre-irradiation and post-final radiation dose. ACh response remained within control levels following fractions 1 and 2, however following fraction 3, response dropped below 30% for all remaining doses. Following all radiation doses, NO bioavailability dropped ~0.8-fold.
Delp et al. 2016 | In vivo. The effects of HU and 1 Gy dose of 56Fe radiation of the gastrocnemius muscle feed arteries and coronary arteries of C57BL/6 mice was studied. Xanthine oxidase (XO) levels were used as a measure of ROS production and therefore oxidative stress. Endothelial function was evaluated through vasodilation response to ACh. | Following 2-week HU, there were no significant changes to XO levels or vasomotor response. Following total body irradiation with 1 Gy, there was a ~2-fold increase in XO activity in both gastrocnemius muscle feed and coronary arteries. Vasodilation response subsequently decreased ~10 percentage points. Combined HU and total body irradiation led to a ~2.3-fold increase in XO activity in both artery types and vasodilation response decrease of ~10 percentage points.

Time scale:
Time concordance
Reference | Experiment Description | Result
Soucy et al. 2007 | In vivo. Sprague-Dawley rats were whole-body irradiated with 137Cs gamma radiation at various doses. 2 weeks after irradiation, the animals were euthanized, and aortas were harvested. XO was used as a measure of oxidative stress. Dose-dependent vasodilation response to ACh was used to evaluate endothelial function. | XO activity was elevated 2-fold compared to control, and there was also an increase in XO quantity. Simultaneously, endothelial dysfunction was seen with a ~30% decrease in vasodilation response to ACh.
Soucy et al. 2010 | In vitro. Sprague-Dawley rats were whole-body irradiated with 137Cs gamma radiation. 2 weeks after receiving radiation dose, the animals were euthanized and aortas were harvested. ROS were measured using dihydroethidium fluorescence. Aortic relaxation response to ACh was also measured. | ROS increased 1.7-fold and relaxation simultaneously decreased 0.7-fold.
Soucy et al. 2011 | In vivo. Wistar rats were exposed to 56Fe-ion radiation. Rats were euthanized at 4 months post-irradiation and aorta was harvested. ROS production rates evaluated using dihydroethidium along the ACh-induced vasodilation response were measured. | ROS levels increased by 75% 4 months post-irradiation. ACh vasodilation response decreased by 13%.
Shen et al. 2018 | In vivo. Male mice were irradiated with 18 Gy X-rays. Immunohistochemical staining assessed oxidative stress using 4-HNE and 3-NE as markers for oxidative damage. Endothelial dysfunction was determined through apoptosis. | Exposure to 18 Gy caused increased 4-HNE and 3-NT levels. 4-HNE showed a maximum ~1.8-fold increase at 14-days post radiation, and 3-NT showed a maximum ~2.3-fold increase 7 days post radiation. Apoptosis levels peaked at 7 days post-irradiation with a ~5-fold increase above control levels.
Ramadan et al. 2020 | In vitro. TICAE and TIME cells were exposed to X-rays (0.1 and 5 Gy). Oxidative stress was evaluated through intracellular ROS production. Endothelial dysfunction was evaluated through: Endothelial apoptosis Annexin V and Caspase 3/7 marker levels Dextran fluorescein dye uptake level by necrotic cells Cell senescence SA β-gal activity IGFBP-7 and GDF-15 senescence marker levels Endothelin-1 levels | Highest response was observed for both doses at 45 minutes after irradiation followed by a decline at the 2- and 3-hour time points but remaining elevated above non-irradiated control levels. Endothelial cells studied produced more ROS than the coronary cells. Caspase 3/7 and annexin V increased linearly until 100h. SA β-gal activity significantly increased at 7 and 9 days. GDF-15 and IGFBP-7 were increased after 7 days. Endothelin-1 was found to be significantly elevated after 7 days.
Ungvari et al. 2013 | In vitro. Cerebral microvascular endothelial cells (CMVECs) from F344×BN rats were harvested and cultured. Following culture, cells were irradiated with 137Cs gamma radiation. Oxidative stress was evaluated through cellular peroxide and superoxide production. Endothelial dysfunction was evaluated through cell senescence via SA-β-gal presence, and apoptosis via caspase 3/7 maker and ratio of apoptotic:viable cells. | Superoxide and peroxide increased 1 day but not 14 days post-irradiation ~30% of cells were SA-β-gal positive after 8 Gy irradiation, measured 7 days post-irradiation. 24 h after irradiation, 10% of cells were dead. Caspase 3/7 increased from 2 to 18 h, peaking at a ~5.5-fold change following 18 h post-irradiation but decreased at 24 h.
Hatoum et al. 2006 | In vivo. Effect of cumulative radiation doses on rat gut microvessels was studied. Rats were exposed to 1 to 9 cGy in 3 fractions per week on alternate days for 3 successive weeks for a total dose of up to 2250 cGy over a total time of 19 days. Oxidative stress was measured through superoxide and peroxide levels from various fluorescent markers. Endothelial function was assessed through ACh vasodilation response. | After 19 days, superoxide was ~1.6-fold elevated and peroxides were ~1.7-fold elevated compared to non-irradiated controls. ROS levels increased at day 5, at the same time as a drop in ACh vasodilation response. Max dilation dropped from 87% to 3% between day 1 and day 19.

Taxonomic applicability:
The evidence is derived from rat in vivo and in vitro models. Mice cell-derived studies were also available but less in-vivo evidence was available from this species. There was a low number of studies containing human or pig models to support this KER. Males have been studied more often than females. There are a few studies with unspecified lifestage of models, while the studies with a defined age typically used adult models.

References:
Augustin, H. G., D. H. Kozian and R. C. Johnson (1994), “Differentiation of endothelial cells: Analysis of the constitutive and activated endothelial cell phenotypes”, BioEssays, Vol. 16/12, Wiley, Hoboken, https://doi.org/10.1002/bies.950161208.
Baran, R. et al. (2021), “The Cardiovascular System in Space: Focus on In Vivo and In Vitro Studies”, Biomedicines, Vol. 10/1, Multidisciplinary Digital Publishing Institute, Basel, https://doi.org/10.3390/biomedicines10010059.
Beckhauser, T. F., J. Francis-Oliveira and R. De Pasquale (2016), “Reactive Oxygen Species: Physiological and Physiopathological Effects on Synaptic Plasticity”, Journal of Experimental Neuroscience, Vol. 10, SAGE Publishing, Thousand Oaks, https://doi.org/10.4137/JEN.S39887.
Bonetti, P. O., L. O. Lerman and A. Lerman (2003), “Endothelial Dysfunction: a marker of atherosclerotic risk”, Arteriosclerosis, Thrombosis, and Vascular Biology, Vol. 23/2, Lippincott Williams & Wilkins, Philadelphia, https://doi.org/10.1161/01.ATV.0000051384.43104.FC.
Borghini, A. et al. (2013), “Ionizing radiation and atherosclerosis: Current knowledge and future challenges”, Atherosclerosis, Vol. 230/1, Elsevier, Amsterdam, https://doi.org/10.1016/j.atherosclerosis.2013.06.010.
Carmeliet, P., and R. K. Jain. (2011), “Molecular mechanisms and clinical applications of angiogenesis”, Nature, Vol. 473/7347, Nature Portfolio, London, https://doi.org/10.1038/nature10144.
Deanfield, J. E., J. P. Halcox and T. J. Rabelink (2007), “Endothelial Function and Dysfunction”, Circulation, Vol. 115/10, Lippincott Williams & Wilkins, Philadelphia, https://doi.org/10.1161/CIRCULATIONAHA.106.652859.
Delp, M. D. et al. (2016), “Apollo Lunar Astronauts Show Higher Cardiovascular Disease Mortality: Possible Deep Space Radiation Effects on the Vascular Endothelium”, Scientific Reports, Vol. 316/23, Nature Portfolio, London, https://doi.org/10.1038/SREP29901.
Elahi, M. M., Y. X. Kong and B. M. Matata (2009), “Oxidative Stress as a Mediator of Cardiovascular Disease”, Oxidative Medicine and Cellular Longevity, Vol. 2/5, Hindawi, London, https://doi.org/10.4161/oxim.2.5.9441.
Fishman, A. P. (1982), “ENDOTHELIUM: A DISTRIBUTED ORGAN OF DIVERSE CAPABILITIES”, Annals of the New York Academy of Sciences, Vol. 401/1, Wiley-Blackwell, Hoboken, https://doi.org/10.1111/j.1749-6632.1982.tb25702.x.
Hatoum, O. A. et al. (2006), “Radiation Induces Endothelial Dysfunction in Murine Intestinal Arterioles via Enhanced Production of Reactive Oxygen Species”, Arteriosclerosis, Thrombosis, and Vascular Biology, Vol. 26/2, Lippincott Williams & Wilkins, Philadelphia, https://doi.org/10.1161/01.ATV.0000198399.40584.8c.
Hughson, R.L., A. Helm and M. Durante (2018), “Heart in space: Effect of the extraterrestrial environment on the cardiovascular system”, Nature Reviews Cardiology, Vol. 15/3, Nature Portfolio, London, https://doi.org/10.1038/nrcardio.2017.157.
Krüger-Genge, A. et al. (2019), “Vascular Endothelial Cell Biology: An Update”, International Journal of Molecular Sciences, Vol. 20/18, Multidisciplinary Digital Publishing Institute, Basel, https://doi.org/10.3390/IJMS20184411.
Li, J. et al. (2002), “Endovascular irradiation impairs vascular functional responses in noninjured pig coronary arteries”, Cardiovascular Radiation Medicine, Vol. 3/3–4, Elsevier, Amsterdam, https://doi.org/10.1016/S1522-1865(03)00096-9.
Marasciulo, F., M. Montagnani and M. Potenza (2006), “Endothelin-1: The Yin and Yang on Vascular Function”, Current Medicinal Chemistry, Vol. 13/14, Bentham Science Publishers, Sharjah, https://doi.org/10.2174/092986706777441968.
Nagane, M. et al. (2021), “DNA damage response in vascular endothelial senescence: Implication for radiation-induced cardiovascular diseases”, Journal of Radiation Research, Vol. 62/4, Oxford University Press, Oxford, https://doi.org/10.1093/JRR/RRAB032.
Ramadan, R. et al. (2020), “Connexin43 Hemichannel Targeting With TAT-Gap19 Alleviates Radiation-Induced Endothelial Cell Damage”, Frontiers in Pharmacology, Vol. 11, Frontiers Media SA, Lausanne, https://doi.org/10.3389/fphar.2020.00212.
Ray, P. D., B. W. Huang and Y. Tsuji (2012), “Reactive oxygen species (ROS) homeostasis and redox regulation in cellular signaling”, Cellular Signalling, Vol. 24/5, Elsevier, Amsterdam, https://doi.org/10.1016/j.cellsig.2012.01.008.
Schiffrin, E. L. (2008), “Oxidative Stress, Nitric Oxide Synthase, and Superoxide Dismutase”, Hypertension, Vol. 51/1, Lippincott Williams & Wilkins, Philadelphia, https://doi.org/10.1161/HYPERTENSIONAHA.107.103226.
Shen, Y. et al. (2018), “Transplantation of bone marrow mesenchymal stem cells prevents radiation-induced artery injury by suppressing oxidative stress and inflammation”, Oxidative Medicine and Cellular Longevity, Vol. 2018, Hindawi, London, https://doi.org/10.1155/2018/5942916.
Slezak, J. et al. (2017), “Potential markers and metabolic processes involved in the mechanism of radiation-induced heart injury”, Canadian Journal of Physiology and Pharmacology, Vol. 95/10, Canadian Science Publishing, Ottawa, https://doi.org/10.1139/cjpp-2017-0121.
Soloviev, A. I. and I.V. Kizub (2019), “Mechanisms of vascular dysfunction evoked by ionizing radiation and possible targets for its pharmacological correction”, Biochemical pharmacology, Vol. 159, Elsevier, Amsterdam, https://doi.org/10.1016/j.bcp.2018.11.019.
Soucy, K. G. et al. (2011), “HZE 56Fe-Ion Irradiation Induces Endothelial Dysfunction in Rat Aorta: Role of Xanthine Oxidase”, Radiation Research, Vol. 176/4, Radiation Research Society, Bozeman, https://doi.org/10.1667/RR2598.1.
Soucy, K. G. et al. (2010), “Dietary inhibition of xanthine oxidase attenuates radiation-induced endothelial dysfunction in rat aorta”, Journal of Applied Physiology, Vol. 108/5, American Physiological Society, Rockville, https://doi.org/10.1152/japplphysiol.00946.2009.
Soucy, K. G. et al. (2007), “Single exposure gamma-irradiation amplifies xanthine oxidase activity and induces endothelial dysfunction in rat aorta”, Radiation and Environmental Biophysics, Vol. 46/2, Springer, New York, https://doi.org/10.1007/s00411-006-0090-z.
Sylvester, C. B. et al. (2018), “Radiation-Induced Cardiovascular Disease: Mechanisms and Importance of Linear Energy Transfer”, Frontiers in Cardiovascular Medicine, Vol. 5, Frontiers Media SA, Lausanne, https://doi.org/10.3389/fcvm.2018.00005.
Tapio, S. (2016), “Pathology and biology of radiation-induced cardiac disease”, Journal of Radiation Research, Vol. 57/5, Oxford University Press, Oxford, https://doi.org/10.1093/jrr/rrw064.
Ungvari, Z. et al. (2013), “Ionizing Radiation Promotes the Acquisition of a Senescence-Associated Secretory Phenotype and Impairs Angiogenic Capacity in Cerebromicrovascular Endothelial Cells: Role of Increased DNA Damage and Decreased DNA Repair Capacity in Microvascular Radiosensitivity”, The Journals of Gerontology Series A: Biological Sciences and Medical Sciences, Vol. 68/12, Oxford University Press, Oxford, https://doi.org/10.1093/gerona/glt057.
Venkatesulu, B. P. et al. (2018), “Radiation-Induced Endothelial Vascular Injury”, JACC: Basic to Translational Science, Vol. 3/4, Elsevier, Amsterdam, https://doi.org/10.1016/j.jacbts.2018.01.014.
Wang, Y., M. Boerma and D. Zhou (2016), “Ionizing Radiation-Induced Endothelial Cell Senescence and Cardiovascular Diseases”, Radiation research, Vol. 186/2, Radiation Research Society, Bozeman, https://doi.org/10.1667/RR14445.1.